Organism: Mus musculus

Receptors in cell-cell communication lists:
1. Gabbr1 (Gamma-aminobutyric acid type B receptor subunit 1): listed by NeuronChatDB; Neurotransmitter
2. Gabbr2 (Gamma-aminobutyric acid type B receptor subunit 2): listed by NeuronChatDB; Neurotransmitter
3. Gabra1 (Gamma-aminobutyric acid receptor subunit alpha-1): listed by NeuronChatDB; Neurotransmitter
4. Gabra2 (Gamma-aminobutyric acid receptor subunit alpha-2): listed by NeuronChatDB; Neurotransmitter
5. Gabra3 (Gamma-aminobutyric acid receptor subunit alpha-3): listed by NeuronChatDB; Neurotransmitter
6. Gabra4 (Gamma-aminobutyric acid receptor subunit alpha-4): listed by NeuronChatDB; Neurotransmitter
7. Gabra5 (Gamma-aminobutyric acid receptor subunit alpha-5): listed by NeuronChatDB; Neurotransmitter
8. Gabra6 (Gamma-aminobutyric acid receptor subunit alpha-6): listed by NeuronChatDB; Neurotransmitter
9. Gabrb1 (Gamma-aminobutyric acid receptor subunit beta-1): listed by NeuronChatDB; Neurotransmitter
10. Gabrb2 (Gamma-aminobutyric acid receptor subunit beta-2): listed by NeuronChatDB; Neurotransmitter
11. Gabrb3 (Gamma-aminobutyric acid receptor subunit beta-3): listed by NeuronChatDB; Neurotransmitter
12. Gabrg1 (Gamma-aminobutyric acid receptor subunit gamma-1): listed by NeuronChatDB; Neurotransmitter
13. Gabrg2 (Gamma-aminobutyric acid receptor subunit gamma-2): listed by NeuronChatDB; Neurotransmitter
14. Gabrg3 (Gamma-aminobutyric acid receptor subunit gamma-3): listed by NeuronChatDB; Neurotransmitter

Ligand: GABA (made or released through Gad1+Gad2+Slc32a1)